EC 3.5.1.55: long-chain-fatty-acyl-glutamate deacylase

Reaction catalysed:
- an N-(long-chain-fatty-acyl)-L-glutamate + H2O = a long-chain fatty acid + L-glutamate
Other names: long-chain aminoacylase
Comments:
- Does not act on acyl derivatives of other amino acids.
- Optimum chain length of acyl residue is 12 to 16.
Class: Hydrolases (EC 3.-.-.-) > Acting on carbon-nitrogen bonds, other than peptide bonds (EC 3.5.-.-) > In linear amides (EC 3.5.1.-)
Rhea reactions: an N-(long-chain-fatty-acyl)-L-glutamate + H2O = a long-chain fatty acid + L-glutamate (RHEA:17517)
